A KEGG ortholog group

## Reactions catalysed
  Cyclohexanone + NADH + H+ <=> Cyclohexanol + NAD+ (R02229)

## Pathways
  Caprolactam degradation (map00930)
  Degradation of aromatic compounds (map01220)

## Functional classification
  Enzymes > 1. Oxidoreductases > 1.1  Acting on the CH-OH group of donors > 1.1.1  With NAD+ or NADP+ as acceptor > 1.1.1.245  this ortholog

The ortholog described above: cyclohexanol dehydrogenase
KEGG ortholog K19960
Symbol: chnA
EC: 1.1.1.245

## Cross-references
  COG: COG1028
  GO: 0018460

## References
  Iwaki H et al. Identification of a transcriptional activator (ChnR) and a 6-oxohexanoate dehydrogenase (ChnE) in the cyclohexanol catabolic pathway in Acinetobacter sp. Strain NCIMB 9871 and localization of the genes that encode them. Appl Environ Microbiol 65:5158-62 (1999) doi:10.1128/AEM.65.11.5158-5162.1999
